Pathway figure: Ferroptosis in CVDs
Paper: Mechanism of Ferroptosis: A Potential Target for Cardiovascular Diseases Treatment. Jie Ju, et al. Aging Dis. 2021 Feb;12(1):261-276. PMC7801281, F5
Text mining of the figure suggests these Homo sapiens genes: GABPA, NFE2L2, HMOX1, FEZF2, FEZF1, TLR4, TRIM69, TICAM1, IFNA1

Caption: The role of ferroptosis in CVDs. (A) Heart transplantation leads to cardiomyocytes ferroptosis and the release of multiple DAMPs. These DAMPs trigger TLR4/TRIF/Type I IFN signaling in endothelial cells, which recruits neutrophils and results in inflammatory responses. (B) Cardiomyocyte ferroptosis responses to DOX and IRI exposure. Heart exposed to DOX and transient IRI causes Hmox1 upregulation modulated by the Keap1/NRF2 signal pathway. Hmox1 catalyzes heme degradation and causes iron overload, which results in lipid peroxidation and tissue damage. DAMPs: damage associated molecular patterns; TLR4: toll like receptor 4; TRIF: toll-like receptor adaptor molecule 1; DOX: doxorubicin; I/R: ischemia and reperfusion; Keap1: Kelch-like ECH-associated protein 1; IFN: interferon; NRF2: nuclear factor erythroid 2-related factor 2; DXZ: dexrazoxane; ROS: reactive oxygen species; ARE: antioxidant response element.
